Curated chemical-gene interactions, Comparative Toxicogenomics Database
Organism: Drosophila melanogaster

The compound results in increased expression of protein:
- Hsp70Bb (PMID 12726998)

Compound: captafol (MeSH C001614)
